8-Methylmenaquinones (cpd36147) in ModelSEED biochemistry

formula C17H17O2R, charge 0; SMILES *CC(=C)C=Cc1c(C)c(O)c2c(C)cccc2c1O

MetaCyc 8-Methylmenaquinones

Formed in:
- 2 S-Adenosyl-L-methionine + Menaquinones + Reduced-flavodoxins <=> S-Adenosyl-homocysteine + L-Methionine + 5'-Deoxyadenosine + Oxidized-flavodoxins + 8-Methylmenaquinones (rxn48281)
Consumed in:
- 2 S-Adenosyl-L-methionine + Reduced-flavodoxins + 8-Methylmenaquinones <=> S-Adenosyl-homocysteine + L-Methionine + 5'-Deoxyadenosine + Oxidized-flavodoxins + a 7,8-dimethylmenaquinone (rxn60657)